Level of organisation: Cellular
Organ: brain
Component: process excitatory postsynaptic potential (GO:0060079), action occurrence
Upstream events: Reduction, Neuronal synaptic inhibition
Downstream events: Occurrence, A paroxysmal depolarizing shift
Taxa (evidence): mouse (high), rat (high), guinea pig (high)
Life stages: Adult (high)
Sex: Unspecific (high)

Name: Generation, Amplified excitatory postsynaptic potential (EPSP)
Key event 682, AOP-Wiki

Part of:
- Binding to the picrotoxin site of ionotropic GABA receptors leading to epileptic seizures in adult brain (AOP 10, as key event)

How it works:
In neuroscience, an excitatory postsynaptic potential (EPSP) is defined as a neurotransmitter-induced postsynaptic potential change that depolarizes the cell, and hence increases the likelihood of initiating a postsynaptic action potential (Purves et al. 2001). On the contrary, an inhibitory postsynaptic potential (IPSP) decreases this likelihood. Whether a postsynaptic response is an EPSP or an IPSP depends on the type of channel that is coupled to the receptor, and on the concentration of permeant ions inside and outside the cell. In fact, the only factor that distinguishes postsynaptic excitation from inhibition is the reversal potential of the postsynaptic potential (PSP) in relation to the threshold voltage for generating action potentials in the postsynaptic cell. When an active presynaptic cell releases neurotransmitters into the synapse, some of them bind to receptors on the postsynaptic cell. Many of these receptors contain an ion channel capable of passing positively charged ions (e.g., Na+ or K+) or negatively charged ions (e.g., Cl-) either into or out of the cell. In epileptogenesis, discharges reduced GABAA receptor-mediated hyperpolarizing IPSPs by shifting their reversal potentials in a positive direction. At the same time, the amplitudes of Schaffer collateral-evoked RS-α-amino-3-hydroxy-5-methyl-4-isoxazolepropionic acid receptor-mediated EPSPs and action potential-independent miniature EPSPs were enhanced, whereas N-methyl-d-aspartate receptor-mediated EPSPs remained unchanged. Together, these changes in synaptic transmission produce a sustained increase in hippocampal excitability (Lopantsev et al. 2009).

How it is measured or detected:
EPSPs are usually recorded by measuring electrical responses and changes in intracellular calcium concentration using intracellular electrodes (Miura et al. 1997) or recording extracellular electrical activity or potential using >20 electroencephalogram (EEG) electrodes (often in clinical settings) (Bromfield et al. 2006). Recently, voltage-sensitive dyes have been successfully used for measuring voltage responses from large neuronal populations in acute brain slice preparations (Popovic et al. 2015; Acker et al. 2016).

Taxonomic applicability:
Miura et al. (1997) reported supporting evidence from guinea pigs whereas Dichter and Ayala (1987) and Bromfield et al. (2006) summarized relevant studies on humans. Acker et al. (2016) perform simultaneous two-photon voltage-sensitive dye recording with two-photon glutamate uncaging in order to measure the characteristics (amplitude and duration) of uncaging-evoked EPSPs in acute mouse brain slices.

References:
Acker CD, Hoyos E, Loew LM. (2016) EPSPs Measured in Proximal Dendritic Spines of Cortical Pyramidal Neurons. eNeuro. 3(2) ENEURO.0050-15.2016.
Bromfield EB, Cavazos JE, Sirven JI. (2006) Chapter 1, Basic Mechanisms Underlying Seizures and Epilepsy. In: An Introduction to Epilepsy [Internet]. West Hartford (CT): American Epilepsy Society; Available from: http://www.ncbi.nlm.nih.gov/books/NBK2510/.
Dichter MA, Ayala GF. (1987) Cellular mechanisms of epilepsy: A status report. Science 237:157-64.
Lopantsev V, Both M, Draguhn A. 2009. Rapid Plasticity at Inhibitory and Excitatory Synapses in the Hippocampus Induced by Ictal Epileptiform Discharges. Eur J Neurosci 29(6):1153–64.
Miura M, Yoshioka M, Miyakawa H, Kato H, Ito KI. (1997) Properties of calcium spikes revealed during GABAA receptor antagonism in hippocampal CA1 neurons from guinea pigs. J Neurophysiol. 78(5):2269-79.
Popovic MA, Carnevale N, Rozsa B, Zecevic D. (2015) Electrical behaviour of dendritic spines as revealed by voltage imaging. Nature Communications. 6:8436.
Purves D, Augustine GJ, Fitzpatrick D, Katz LC, LaMantia A-S, McNamara JO, Williams SM (Eds). 2001. Neuroscience. 2nd edition. Chapter 7. Neurotransmitter Receptors and Their Effects. Sunderland (MA): Sinauer Associates. Available from: http://www.ncbi.nlm.nih.gov/books/NBK10799/.